NIPSNAP1 (nipsnap homolog 1 (C. elegans))
Signalling relations curated in SPIKE. Organism: Homo sapiens.

Interacts with: RGS2 (IP) [PMID 16169070]; TBC1D17 (IP) [PMID 16169070]; GABARAPL2 (Y2H) [PMID 17145710]; MAP1LC3A [PMID 20562859]; CDH1 (Y2H) [PMID 17145710]; GABARAP [PMID 20562859]; GABARAPL1 [PMID 20562859]; MAP1LC3B [PMID 20562859]